Reaction class: C1y-C8x:O2x-*:C1z+C2x-C8y+C8x; C1z-C8y:O2x-*:C1b+C1y+C2x-C1b+C8x+C8x
KEGG reaction class RC02690 (atom-type changes at the reaction centre, the different atoms and the matched atoms)

Substrate-product pairs:
- Phenylacetyl-CoA / 2-(1,2-Epoxy-1,2-dihydrophenyl)acetyl-CoA

Reactions:
- Phenylacetyl-CoA + Oxygen + NADPH + H+ <=> 2-(1,2-Epoxy-1,2-dihydrophenyl)acetyl-CoA + H2O + NADP+ (R09838)
